Organism: Homo sapiens

Regulation collected from pathway and interaction resources:
1. EGR1 (Early growth response protein 1) regulates transcription of [this gene product] [JASPAR, PAZAR, DoRothEA confidence C; PMID 20690147]

Intercellular roles and location: ecm, extracellular, intracellular, secreted

Target: CHID1
Identifier: Q9BWS9
Protein name: Chitinase domain-containing protein 1